MNXR198842: Assumed Passive Diffusion into Extracellular Space

Reaction: (R)-Propane-1,2-diol [side 1] = (R)-Propane-1,2-diol [side 2]
Mass and charge balanced. Transport between compartments.
Compounds:
- (R)-Propane-1,2-diol (MNXM1364597; biggM:12ppd__R)

The same reaction in each source database:
- BiGG 12PPDRte (Assumed Passive Diffusion into Extracellular Space): (R)-Propane-1,2-diol [extracellular] = (R)-Propane-1,2-diol [cytosol]
- BiGG 12PPDRtex ((R)-Propane-1,2-diol transport via diffusion (extracellular to periplasm)): (R)-Propane-1,2-diol [periplasm] = (R)-Propane-1,2-diol [extracellular]
- BiGG 12PPDRtpp ((R)-Propane-1,2-diol facilitated transport (periplasm)): (R)-Propane-1,2-diol [cytosol] = (R)-Propane-1,2-diol [periplasm]
- BiGG EX_12ppd__R_e ((R)-Propane-1,2-diol exchange): (R)-Propane-1,2-diol [model boundary] = (R)-Propane-1,2-diol [extracellular]
